2,3,6,7-tetrachlorobiphenylene
Homo sapiens, Comparative Toxicogenomics Database, MeSH C516412

2,3,6,7-tetrachlorobiphenylene results in increased activity of protein:
- CYP1A1 (PMID 16759834)
